Organism: Homo sapiens

Complexes listed under this subunit:
[this subunit] x3 [PDB; PDB:4rwg]
[this subunit] x3, ADM2 x3 [PDB; PDB:6d1u]
RAMP1, CALCA, [this subunit] [PDB; PDB:7knu]
RAMP3_complex: RAMP3, [this subunit], GPER1 [CellPhoneDB]
ADM x4, [this subunit] x4 [PDB; PDB:6v2e, PDB:5v6y, PDB:4rwf]
CRLR-RAMP3 complex: RAMP3, [this subunit] [CORUM, Compleat, ComplexPortal, Guide2Pharma, ICELLNET; PMID 15361343, 11693189, 29059473, 9620797, 25409149, 24115156, 21649645, 10347248, 18687416, 11387328, 14755292]
CRLR-RAMP1 complex: RAMP1 x4, [this subunit] x4 [CORUM, CellPhoneDB, Compleat, ComplexPortal, Guide2Pharma, ICELLNET, PDB, hu.MAP3; PMID 15361343, 11693189, 9620797, 24115156, 21649645, 18687416, 14755292, 11387328, 11535606, 21658025; PDB:3n7r, PDB:6umg, PDB:7knt, PDB:3n7s, PDB:3n7p]

Subunit: CALCRL